Organism: Homo sapiens
Source: PhosphoSitePlus regulatory sites

Modified sites with a known effect (2):
- S58 phosphorylation: VKRERTSsLTQFPPS | function: molecular association, regulation; intracellular localization | process: transcription, induced; signaling pathway regulation | protein binding: PPPM1A (induced) | note: nuclear export of Smad2/3 inhibited | PMID 21960005
- S126 phosphorylation: VKRERTSsLTQFPPS | function: molecular association, regulation; intracellular localization; activity, inhibited | protein binding: RAN (induced) | note: inhibits RCC1 activity | PMID 18280241

Protein: RANBP3 (RAN binding protein 3)
Protein type: Adaptor/scaffold
UniProt: Q9H6Z4
